Steroid hormone biosynthesis in Papio hamadryas ursinus (Chacma baboon)

Class: Steroid hormone biosynthesis

Member: Cytochrome P450 11B1, mitochondrial, gene CYP11B1, UniProt Q29527, EC 1.14.15.4
  a steroid + 2 reduced [adrenodoxin] + O2 + 2 H(+) => an 11beta-hydroxysteroid + 2 oxidized [adrenodoxin] + H2O [RHEA:15629]
  11-deoxycortisol + 2 reduced [adrenodoxin] + O2 + 2 H(+) => cortisol + 2 oxidized [adrenodoxin] + H2O [RHEA:46100]
  21-hydroxyprogesterone + 2 reduced [adrenodoxin] + O2 + 2 H(+) => corticosterone + 2 oxidized [adrenodoxin] + H2O [RHEA:46104]
  21-hydroxyprogesterone + 2 reduced [adrenodoxin] + O2 + 2 H(+) => 18-hydroxy-11-deoxycorticosterone + 2 oxidized [adrenodoxin] + H2O [RHEA:76151]
  21-hydroxyprogesterone + 2 reduced [adrenodoxin] + O2 + 2 H(+) => 19-hydroxy-11-deoxycorticosterone + 2 oxidized [adrenodoxin] + H2O [RHEA:76155]
  cortisol + 2 reduced [adrenodoxin] + O2 + 2 H(+) => 18-hydroxycortisol + 2 oxidized [adrenodoxin] + H2O [RHEA:76019]
  11-deoxycortisol + 2 reduced [adrenodoxin] + O2 + 2 H(+) => 18-hydroxy-11-deoxycortisol + 2 oxidized [adrenodoxin] + H2O [RHEA:76163]
  androst-4-ene-3,17-dione + 2 reduced [adrenodoxin] + O2 + 2 H(+) => 11beta-hydroxyandrost-4-ene-3,17-dione + 2 oxidized [adrenodoxin] + H2O [RHEA:84071]
  testosterone + 2 reduced [adrenodoxin] + O2 + 2 H(+) => 11beta,17beta-dihydroxyandrost-4-ene-3-one + 2 oxidized [adrenodoxin] + H2O [RHEA:86455]
  Cofactors: heme
  Location: Mitochondrion inner membrane; Peripheral membrane protein
  Function: A cytochrome P450 monooxygenase involved in the biosynthesis of adrenal corticoids (By similarity). Catalyzes a variety of reactions that are essential for many species, including detoxification, defense, and the formation of endogenous chemicals like steroid hormones (By similarity). Steroid 11beta, 18- and 19-hydroxylase with preferred regioselectivity at 11beta, then 18, and lastly 19. Catalyzes the hydroxylation of 11-deoxycortisol and 11-deoxycorticosterone (21-hydroxyprogesterone) at 11beta position, yielding cortisol or corticosterone, respectively, but cannot produce aldosterone (By similarity). Mechanistically, uses molecular oxygen inserting one oxygen atom into a substrate for hydroxylation and reducing the second into a water molecule. Two electrons are provided by NADPH via a two-protein mitochondrial transfer system comprising flavoprotein FDXR (adrenodoxin/ferredoxin reductase) and nonheme iron-sulfur protein FDX1 or FDX2 (adrenodoxin/ferredoxin). Due to its lack of 18-oxidation activity, it is incapable of generating aldosterone. Besides its role in the biosynthesis of mineralocorticoids and glucocorticoids, it can also participate in the androgen metabolic pathway, converting androst-4-ene-3,17-dione to 11beta-hydroxyandrost-4-ene-3,17-dione, and testosterone (17beta-hydroxy-4-androsten-3-one) to 11beta,17beta-dihydroxyandrost-4-ene-3-one (By similarity).
  Evidence for the pathway: by similarity
Member: Steroid 17-alpha-hydroxylase/17,20 lyase, gene CYP17A1, UniProt Q9GLD2, EC 1.14.14.19, 1.14.14.32
  a C21-steroid + reduced [NADPH--hemoprotein reductase] + O2 => a 17alpha-hydroxy-C21-steroid + oxidized [NADPH--hemoprotein reductase] + H2O + H(+) [RHEA:65760]
  progesterone + reduced [NADPH--hemoprotein reductase] + O2 => 17alpha-hydroxyprogesterone + oxidized [NADPH--hemoprotein reductase] + H2O + H(+) [RHEA:46308]
  pregnenolone + reduced [NADPH--hemoprotein reductase] + O2 => 17alpha-hydroxypregnenolone + oxidized [NADPH--hemoprotein reductase] + H2O + H(+) [RHEA:50236]
  17alpha-hydroxypregnenolone + reduced [NADPH--hemoprotein reductase] + O2 => 3beta-hydroxyandrost-5-en-17-one + acetate + oxidized [NADPH--hemoprotein reductase] + H2O + 2 H(+) [RHEA:50244]
  Cofactors: heme
  Regulation: Regulated predominantly by intracellular cAMP levels. The 17,20-lyase activity is stimulated by cytochrome b5, which acts as an allosteric effector increasing the Vmax of the lyase activity.
  Location: Endoplasmic reticulum membrane. Microsome membrane
  Function: A cytochrome P450 monooxygenase involved in corticoid and androgen biosynthesis. Catalyzes 17-alpha hydroxylation of C21 steroids, which is common for both pathways (PubMed:12423360). A second oxidative step, required only for androgen synthesis, involves an acyl-carbon cleavage. Hydroxylates pregnenolone to form 17-alpha pregnenolone, followed by the cleavage of the C17-C20 bond to form dehydroepiandrosterone (DHEA) (PubMed:12423360). Has 17-alpha hydroxylase activity toward progesterone (PubMed:12423360). The 17-alpha hydroxy intermediates, as part of adrenal glucocorticoids biosynthesis pathway, are precursors of cortisol. Mechanistically, uses molecular oxygen inserting one oxygen atom into a substrate, and reducing the second into a water molecule, with two electrons provided by NADPH via cytochrome P450 reductase (CPR; NADPH-ferrihemoprotein reductase) (By similarity).
  Evidence for the pathway: by similarity
